F-box and leucine-rich repeat protein 5
KEGG ortholog K10271
Symbol: FBXL5

Functional classification
  KEGG Orthology (KO) > Brite Hierarchies > Protein families: genetic information processing > Ubiquitin system
  Ubiquitin system > Ubiquitin ligases (E3) > Multi subunit type E3 > SCF complex > Target recognizing subunit (F-box)

Genes in model organisms
  Homo sapiens (human): FBXL5
  Mus musculus (house mouse): Fbxl5
  Rattus norvegicus (rat): Fbxl5
  Danio rerio (zebrafish): fbxl5

References
  Zhang N et al. FBXL5 interacts with p150Glued and regulates its ubiquitination. Biochem Biophys Res Commun 359:34-9 (2007) doi:10.1016/j.bbrc.2007.05.068
